Pathway figure: CMA and neurodegenerative diseases
Paper: Selective protein degradation through chaperone‑mediated autophagy: Implications for cellular homeostasis and disease (Review). Jiahui Huang, et al. Mol Med Rep. 2025 Jan;31(1). PMC11542157, F5
Candidate Homo sapiens genes, from OCR of the figure and alias matching: NLRP3, MEF2D, TFEB

Caption: CMA and neurodegenerative diseases. (A) CMA involves proteins associated with PD. The primary pathogenic proteins in PD, α-synuclein and LRRK2, are degraded via CMA. Mutations in ubiquitin C-terminal hydrolase-L1 impair CMA functionality, leading to α-synuclein accumulation. Upon ROS activation, neuronal cells exposed to mitochondrial toxins show a CMA-driven inclination to degrade PARK7/DJ-1. This may exacerbate PD progression if CMA functionality declines. Additionally, the P38-TFEB signaling pathway limits CMA-mediated NLRP3 inflammasome degradation, thereby stimulating glial cell activity. (B) TDP-43, a key protein in amyotrophic lateral sclerosis, undergoes degradation through CMA. (C) After phosphorylation by inflammatory kinase IKK, Huntington's protein becomes a target for CMA-mediated degradation. (D) In an acidic environment, acetylated intraneuronal microtubule-binding protein TAU forms a stable complex with HSC70, which facilitates its CMA-mediated degradation. Concurrently, calmodulin phosphatase 1 regulator undergoes degradation through the CMA lysosomal pathway. The figure was generated using Adobe Illustrator 2021, version 25.0, by Adobe Inc. PD, Parkinson's disease; NLRP3, NLR family pyrin domain containing 3; MEF2D, myocyte enhancer factor 2D; CMA, chaperone-mediated autophagy; TFEB, transcription factor EB; PARK7/DJ-1, Parkinsonism associated deglycase; UCH-L1, ubiquitin C-terminal hydrolase L1; LRRK2, leucine-rich repeat kinase 2; ROS, reactive oxygen species; ALS, amyotrophic lateral sclerosis; TDP-43, TAR DNA-binding protein 43; HSC70, heat shock cognate 70; HD, Huntington's disease; IKK, IκΒ kinase; Htt, huntingtin; AD, Alzheimer's disease; RCAN1, regulator of calcineurin 1
